Compound: trans-1,4-Dichlorobutene
KEGG compound C19398
Also called: trans-1,4-Dichloro-2-butene

[Properties]
  Formula: C4H6Cl2
  Exact mass: 123.9847
  Mol weight: 124.99

[Cross-references]
  CAS: 110-57-6
  PubChem: 124490070
  ChEBI: 82446
